Automatic matches of the figure's words to Homo sapiens gene names (unchecked): CDH1, CTNNB1, FYN, FER, BCL9

Caption: Connection of adherens junction to β‐catenin‐dependent transcription. In epithelial cells, the C terminus of β‐catenin is bound to E‐cadherin whereas the N terminus interacts with α‐catenin itself connected to the actin cytoskeleton. Phosphorylation by the tyrosine kinases c‐src, Fyn, Fer or Met at the indicated residues disrupts the interaction of β‐catenin with E‐cadherin and α‐catenin, respectively. Phosphorylation at Tyr142 creates a docking site for the nuclear cofactor B cell lymphoma 9‐2 (Bcl9‐2) that cooperates with β‐catenin for the transcription of Wnt target genes. TCF, T cell factor.
Paper: The canonical Wnt signalling pathway and its APC partner in colon cancer development. Jean Schneikert, et al. Gut. 2007 Mar;56(3):417-425. PMC1856802, Figure 5
Pathway figure: Canonical Wnt signalling pathway and its APC partner in colon cancer development
